# MOCS2
Organism: Homo sapiens
Identifier: O96033
Protein name: Molybdopterin synthase sulfur carrier subunit

Regulation collected from pathway and interaction resources:
1. ESR1 (Estrogen receptor) regulates transcription of MOCS2 [HTRIdb; PMID 18414489]
2. Binding partners, no direction known: ABCF3 [HPRD, SPIKE; PMID 16169070]; MOCS2 [HINT, IntAct; PMID 12732628, 16021469]; MOCS2 [HINT, IntAct; PMID 12732628, 16021469]; RPL9P7 [HPRD, SPIKE; PMID 16169070]

Intercellular roles and location: intracellular